Relations of Homo sapiens MCL1 in Comparative Toxicogenomics Database, through Pathway Commons
Pathway Commons computed the links between genes from records about chemicals. Many just mean that two genes share a chemical or a treatment in the cited papers.

MCL1 changes the state of BAK1 [PMID 17909059]; BAX [PMID 17909059]; CASP3 [PMID 21138867, 23082001, 24924397, 32802178, 36460225]; CASP9 [PMID 16109713, 23082001]; PARP1 [PMID 23082001, 24019090, 24924397, 27729209, 32802178]; PTK2 [PMID 15611089, 21138867].
MCL1 controls expression of BBC3 [PMID 32802178]; BIRC5 [PMID 31837377]; CDKN1A [PMID 37760451]; GADD45A [PMID 37760451]; KLF5 [PMID 32802178]; PMAIP1 [PMID 37760451]; TP73 [PMID 37760451].
MCL1 has its expression controlled by AKT1 [PMID 12445202, 32305283, 32802178, 34963561]; ATF5 [PMID 28861715]; BCL2L1; BIRC5 [PMID 31837377]; CAT [PMID 16115949, 23082001]; CD274 [PMID 29960019]; EGF [PMID 24758408]; EIF4E [PMID 25923732]; ELAVL1 [PMID 31837377]; ELK1 [PMID 26264181]; FOXP3 [PMID 31900833]; HIF1A [PMID 15611089]; IL1B; KRAS [PMID 24576621]; MCU [PMID 34717963]; MMP9 [PMID 24956101]; NFE2L2 [PMID 33261869]; PMAIP1 [PMID 22843330, 35561756]; PPARA [PMID 19710929]; PRKN [PMID 28673964]; RELA [PMID 27729209]; SP1 [PMID 27729209, 34963561, 35561756]; STAT3 [PMID 14712222, 15735721, 15950906, 16007214, 16081048, 17427945 and 9 more]; TGFB1 [PMID 16242776]; TNF [PMID 30096344].
MCL1 has its expression controlled by TNFSF10 [PMID 17909059, 19100720]; TP53 [PMID 19946333, 23566959, 27634759]; USP7 [PMID 32802178]; XPA [PMID 18585952].
MCL1 has its state changed by ABCC1 [PMID 12018890, 23052202, 24956101]; AQP9 [PMID 15336539, 16968895, 19100828, 23563754, 24956101, 25953102]; BAG3; CSF3 [PMID 22940758, 24956101]; HUWE1 [PMID 36346691]; LGALS3 [PMID 21821001]; MMP9 [PMID 24956101]; SLC10A1 [PMID 21507240, 29024779]; SLC2A1 [PMID 17064664, 24956101]; SLC51A [PMID 21507240, 32294204]; SLC51B [PMID 21507240, 32294204]; USP9X [PMID 36346691].
MCL1 is affected by (+)-Tetrandrine [PMID 31255635]; (-)-demecolcine [PMID 23649840]; (-)-epigallocatechin 3-gallate [PMID 16115949, 18348186]; (S)-naringenin [PMID 36235125]; 1-methylphenanthrene [PMID 17690111]; 14-Deoxy-11,12-didehydroandrographolide [PMID 22101062]; 17beta-estradiol [PMID 19426747, 24481588, 24758408]; 2,2',4,4'-Tetrabromodiphenyl ether [PMID 27589474]; 2,3,7,8-tetrachlorodibenzodioxine [PMID 14718646, 17823287, 19520675]; 2-(2-amino-3-methoxyphenyl)chromen-4-one [PMID 15970427, 17097560, 19903766, 21507240]; 2-methylcholine [PMID 21179406]; 3-chloropropane-1,2-diol [PMID 28070108]; 3-methyladenine [PMID 25078063, 31837377]; 4-Nerolidylcatechol [PMID 22372875]; 5-fluorouracil [PMID 21036698]; 6-bromoindirubin-3'-oxime [PMID 17991738]; 8'-apo-beta,psi-caroten-8'-al [PMID 17034753]; Angiotensin II [PMID 38230784]; Arsenic [PMID 11134558, 29248574, 32802178]; Arsenic Trioxide [PMID 12883267, 18349030, 19364129, 19549371, 19771260, 20723298 and 10 more]; BKM120 [PMID 24576621, 30316766]; CGP 52608 [PMID 28238834]; Cardanol [PMID 26694491]; Chitosamine [PMID 22020377]; Copper [PMID 30911355].
MCL1 is affected by D-penicillamine [PMID 22843330]; Dasatinib [PMID 18550857]; Delta(9)-tetrahydrocannabinol [PMID 32103029]; Dictamnine [PMID 34861243]; Docetaxel [PMID 17317842]; Geraniin [PMID 28590547]; Glucosamine [PMID 22020377]; Glyphosate [PMID 31295307, 31874349]; Honokiol [PMID 15802533]; Isoangustone A [PMID 20229524]; LY294002 [PMID 17148679, 20856197, 21821001, 22046442, 23353698]; N(alpha)-methyl-L-tryptophan [PMID 31054353]; N,N-dimethylsphingosine [PMID 21195056]; N-acetyl-L-cysteine [PMID 15173093, 23082001, 31837377, 31900833]; N-acetylsphingosine [PMID 21821001]; N-benzyloxycarbonyl-L-leucyl-L-leucyl-L-leucinal [PMID 16109713, 17553788, 20802529, 21750559, 21933852, 23082001 and 10 more]; N-methyl-4-phenylpyridinium [PMID 12710931, 26264181]; NORCANTHARIDIN [PMID 21266192]; Nicotine [PMID 19903766]; Nonidet P-40 [PMID 26552463]; Pentoxifylline [PMID 18851957]; Resveratrol [PMID 12902349, 14749477, 16546976, 18347188, 22245142, 23251493 and 6 more]; Ru360 [PMID 34717963]; SB-202190 [PMID 31837377, 32305283, 34963561, 35561756]; Silver [PMID 26014281, 28959546].
MCL1 is affected by Sodium salicylate [PMID 10090950]; Tautomycin [PMID 18348186]; U0126 [PMID 17317842]; Vincristine [PMID 23649840]; Zinc deficiency [PMID 11739864, 12107073, 18356318, 18593933]; acetaldehyde [PMID 23416264]; acetochlor [PMID 25291404]; acetylsalicylic acid [PMID 19936928, 20116423]; actinomycin D [PMID 16492401, 21750559]; aflatoxin B1 [PMID 21641981]; all-trans-4-oxoretinoic acid [PMID 17034753]; all-trans-4-oxoretinol [PMID 17034753]; all-trans-retinoic acid [PMID 16242776, 16572199, 16604517, 17034753, 19176369, 20349282 and 1 more]; all-trans-retinol [PMID 17034753]; alvocidib [PMID 10887097, 12231544, 12429644, 12517783, 12533675, 15634644 and 2 more]; amodiaquine [PMID 31629065]; anthra[1,9-cd]pyrazol-6(2H)-one [PMID 23082001, 25078063]; antimycin A [PMID 33512557]; aprepitant [PMID 30145367]; arsenite(3-) [PMID 17553788, 18585952]; atorvastatin [PMID 16470222]; atrazine [PMID 22378314]; auranofin [PMID 20542334]; benzo[a]pyrene [PMID 16041517, 16269432, 17690111, 21632981, 21871943, 22228805 and 4 more]; benzo[a]pyrene diol epoxide I [PMID 20018196, 20382639].
MCL1 is affected by benzo[b]fluoranthene [PMID 17690111]; beta-Elemonic acid [PMID 33878321]; beta-carotene [PMID 17034753]; bis(2-chloroethyl) sulfide [PMID 12884408]; bisphenol A [PMID 21277958, 30903817, 33039870, 33221593, 33312107, 36235125]; bortezomib [PMID 12893773, 15173093, 16617327, 18223231, 18534018, 18566236 and 6 more]; cadmium atom [PMID 28949029, 33559965, 35301059]; cadmium dichloride [PMID 12760830, 21787858, 33813002, 34520792]; cafestol [PMID 21334318]; caffeine [PMID 35688186]; calcitriol [PMID 12479363]; calyculin a [PMID 18348186]; cannabidiol [PMID 30096889]; capsaicin [PMID 19502594, 36044967]; casticin [PMID 27862857]; celecoxib [PMID 14654083, 17952603, 19665451, 20836993]; cepharanthine [PMID 31255635]; ceritinib [PMID 35803438]; chelator [PMID 30911355]; chloroquine [PMID 25078063]; cinnamaldehyde [PMID 15964311]; ciprofloxacin [PMID 32437906]; cisplatin [PMID 21130731, 21821001, 37760451]; clavulone II [PMID 15920677]; clofarabine [PMID 24924397, 25408576].
MCL1 is affected by cobalt dichloride [PMID 15611089, 16374551, 25125499]; copper(II) sulfate [PMID 19549813]; coumarin [PMID 35688186]; coumarins [PMID 25231984]; crocidolite asbestos [PMID 18687144, 25757056]; cycloheximide [PMID 14982947, 24924397, 25408576, 25923732, 35561756]; cyclosporin A [PMID 25562108]; cylindrospermopsin [PMID 23726867]; cytarabine [PMID 16818278]; dactolisib [PMID 25640480]; daunorubicin [PMID 34963561]; deguelin [PMID 21472727]; desferrioxamine B [PMID 16374551]; dexamethasone [PMID 16144937, 20032058]; diallyl trisulfide [PMID 28571773]; dibenz[a,h]anthracene [PMID 17690111]; dieldrin [PMID 31068361]; dorsomorphin [PMID 31900833]; doxorubicin [PMID 17935137, 20856197, 29803840]; emodin [PMID 23848338]; entinostat [PMID 15059916]; epothilone [PMID 12517783]; erlotinib hydrochloride [PMID 25895606]; etacrynic acid [PMID 23082001]; etoposide [PMID 17935137].
MCL1 is affected by fenvalerate [PMID 28949029]; flubendazole [PMID 32652169]; fluvastatin [PMID 16996129]; folic acid [PMID 16361273]; glycochenodeoxycholic acid [PMID 21507240]; gold molecular entity [PMID 30096344]; gossypol [PMID 18840529, 20587533, 21750559]; hydrogen chloride [PMID 15046208]; hydroquinone [PMID 35561756]; hydroxamic acid [PMID 26088127]; hyperforin [PMID 32485087]; ibuprofen [PMID 18348186]; imatinib methanesulfonate [PMID 12231544, 26008977]; isoquercitrin [PMID 30597948]; ivermectin [PMID 32959892]; jaceosidin [PMID 27729209]; ketoconazole [PMID 31629065]; kurarinol [PMID 24997323]; leflunomide [PMID 28988120, 29427785]; leukotriene B4 [PMID 15970427]; lithium chloride [PMID 22493441]; lonidamine [PMID 21889928]; luteolin [PMID 33727136]; lysophosphatidylethanolamine analog [PMID 25125499]; maneb [PMID 18266926].
MCL1 is affected by melatonin [PMID 20626587]; metformin [PMID 33838154]; methotrexate [PMID 17696278]; methylparaben [PMID 24481588]; nelfinavir [PMID 20105315]; nickel atom [PMID 12540486, 24768652, 25583101]; nickel dichloride [PMID 17312168, 23566959]; niclosamide [PMID 20215516, 26116531]; nitrogen oxide [PMID 16041517]; nitroprusside [PMID 16374551]; ochratoxin A [PMID 30763683]; omacetaxine mepesuccinate [PMID 23980369, 31726078]; oxaliplatin [PMID 20626587]; ozone [PMID 27206323]; paclitaxel [PMID 14749477]; paracetamol [PMID 11896290, 17562736]; paraquat [PMID 18266926, 18836921]; phenethyl isothiocyanate [PMID 16054126]; phenol [PMID 17547211]; phorbol 13-acetate 12-myristate [PMID 31068361]; picropodophyllotoxin [PMID 16166596]; pinostrobin [PMID 37164308]; pirinixic acid [PMID 19710929]; ponatinib [PMID 22409268]; potassium chromate [PMID 22714537].
MCL1 is affected by promethazine [PMID 31682805]; propranolol [PMID 19903766]; propylparaben [PMID 24481588]; pterostilbene [PMID 23313376]; pyrethrins [PMID 35321623]; pyrimidines [PMID 25281741]; quercetin [PMID 12874837, 20596804, 21138867, 21750559, 21933852, 23353698 and 5 more]; quinazolines [PMID 25281741]; reactive oxygen species [PMID 15173093]; rifampicin [PMID 31629065]; rigosertib [PMID 19198627, 22351695, 24471873, 25316768, 26008977]; romidepsin [PMID 18223231, 27634878]; sarin [PMID 19522546]; seliciclib [PMID 16275999]; sepantronium [PMID 31837377, 32305283]; sertraline [PMID 24194395]; silver molecular entity [PMID 30096344]; sirolimus [PMID 15767555, 25758096, 32802178]; sodium arsenite [PMID 12016162, 12760830, 16322246, 25879800, 25923732, 33261869 and 1 more]; sorafenib [PMID 16007148, 16109713, 16985072, 17178882, 17595328, 17909059 and 14 more]; staurosporine [PMID 16007152]; talmapimod [PMID 16617327]; tamoxifen [PMID 22046442]; tanespimycin [PMID 16923571]; tebufenpyrad [PMID 33512557].
MCL1 is affected by thalidomide [PMID 15858615]; thapsigargin [PMID 17553788]; thiostrepton [PMID 22321511]; trametinib [PMID 36346691]; trichostatin A [PMID 16009488, 32305283]; triphenyltin analog [PMID 12788061]; tunicamycin [PMID 17553788]; urethane [PMID 28818685]; ursodeoxycholic acid [PMID 21146893]; usnic acid [PMID 25078063]; valproic acid [PMID 15799026, 20546886, 23179753, 24383497, 24935251, 25979313 and 1 more]; vemurafenib [PMID 27169980]; venetoclax [PMID 30647404, 31837377, 35561756, 37754227]; vorinostat [PMID 15173093, 26390243]; withaferin A [PMID 24019090]; wortmannin [PMID 15970427, 17935137, 23353698, 32802178]; zoledronic acid [PMID 20349282].
MCL1 is in a complex with BAK1 [PMID 15077116]; BAX; BCL2L11 [PMID 14681455, 18209102, 20066663]; HUWE1; RELA; RORA.